# References for The Puroindoline (Puroindoline) Family (TC 1.C.66)

Jing, W., A.R. Demcoe, and H.J. Vogel. (2003). Conformation of a bactericidal domain of puroindoline a: structure and mechanism of action of a 13-residue antimicrobial peptide. J. Bacteriol. 185: 4938-4947.